Organism: Homo sapiens
Source: UniProt keyword, keyword

Members (291):
ABRAXAS2, AKNA, APC, APC2, APPBP2, ARHGEF2, AURKA, BIRC5, CAMSAP1, CAMSAP2, CAMSAP3, CAPN6, CCDC181, CCDC66, CCSAP, CDK5RAP2, CENPE, CEP162, CEP170, CEP170B, CEP57, CEP57L1, CFAP20, CKAP2, CLASP1, CLASP2, CLIP1, CLIP2, CPAP, CSPP1, CSTPP1, CYLD, DCDC1, DCTN1, DCTN2, DCX, DISC1, DNAH1, DNAH10, DNAH11, DNAH12, DNAH14, DNAH17, DNAH2, DNAH3, DNAH5, DNAH6, DNAH7, DNAH8, DNAH9
DNAI1, DNAI2, DNAL1, DNAL4, DNM1, DNM2, DNM3, DST, DYNC1H1, DYNC1I1, DYNC1I2, DYNC1LI1, DYNC1LI2, DYNC2H1, DYNC2LI1, DYNLL1, DYNLL2, DYNLRB1, DYNLRB2, DYNLT1, DYNLT2, DYNLT3, EMD, EML1, EML2, EML3, EML4, EML5, EML6, ENKD1, FAM110C, FEZ1, FGF13, FHDC1, FIGN, FKBP4, FSD1, GABARAP, GABARAPL1, GABARAPL3, GAS2L3, GAS8, GOLGA2, GTSE1, HAUS1, HAUS2, HAUS3, HAUS4, HAUS5, HAUS6
HAUS7, HAUS8, HOOK1, HOOK2, HOOK3, INCENP, INO80, INVS, JAKMIP1, KANSL1, KANSL3, KATNA1, KATNAL1, KATNAL2, KATNB1, KIF11, KIF12, KIF13A, KIF13B, KIF14, KIF15, KIF16B, KIF17, KIF18A, KIF18B, KIF19, KIF1A, KIF1B, KIF1C, KIF20A, KIF20B, KIF21A, KIF21B, KIF22, KIF23, KIF24, KIF25, KIF26A, KIF26B, KIF27, KIF2A, KIF2B, KIF2C, KIF3A, KIF3B, KIF3C, KIF4A, KIF4B, KIF5A, KIF5B
KIF5C, KIF6, KIF9, KIFC1, KIFC2, KIFC3, KLC1, KLC2, KLC3, KLC4, KNSTRN, LRRC49, LUZP1, LZTS2, MACF1, MAP1A, MAP1B, MAP1LC3A, MAP1LC3B, MAP1LC3B2, MAP1LC3C, MAP1S, MAP2, MAP4, MAP6, MAP7, MAP9, MAPRE1, MAPRE2, MAPRE3, MAPT, MDM1, MEFV, MID1, MID1IP1, MID2, MTUS1, MTUS2, NAV1, NCKAP5L, NDE1, NDEL1, NDRG1, NEK2, NEK6, NEK7, NICN1, NIN, NINL, NUDC
NUMA1, NUSAP1, ODF2, PAFAH1B1, PBXIP1, PCNT, PRC1, PTPN20, RACGAP1, RASSF1, RASSF3, RASSF5, RCC2, REEP3, REEP4, RGS14, RMDN1, RMDN2, RMDN3, RP1, RP1L1, RUSC1, SHROOM1, SHROOM2, SHROOM3, SIRT2, SKA1, SKA2, SKA3, SNTB2, SPAG17, SPAG5, SPAG6, SPAST, SPEF1, SPRY2, STAU2, STIM1, STMN1, TBCA, TBCB, TEKT1, TEKT2, TPGS1, TPGS2, TPPP3, TPX2, TRIM54, TTLL1, TTLL11
TTLL13, TTLL3, TTLL4, TTLL5, TTLL6, TTLL7, TTLL8, TTLL9, TUBA1A, TUBA1B, TUBA1C, TUBA3C, TUBA3D, TUBA3E, TUBA4A, TUBA4B, TUBA8, TUBAL3, TUBB, TUBB1, TUBB2A, TUBB2B, TUBB3, TUBB4A, TUBB4B, TUBB6, TUBB8, TUBB8B, TUBD1, TUBE1, TUBG1, TUBG2, TUBGCP2, TUBGCP3, TUBGCP4, TUBGCP5, TUBGCP6, WDR47, WDR90, WHAMM, ZNF207

Category: Microtubule